One subsystem of iSBO_1134, a genome-scale metabolic model of Shigella boydii Sb227: 9 reactions and 18 genes.

1. Acetate kinase, EC 2.7.2.15, 2.7.2.1
   Acetate + ATP ⇌ Acetyl phosphate + ADP  (cytosol)
   Genes: tdcD or ackA or purT

2. Phosphotransacetylase, EC 2.3.1.8
   Acetyl-CoA + Phosphate ⇌ Acetyl phosphate + Coenzyme A  (cytosol)
   Genes: pta or eutI

3. Alcohol dehydrogenase (ethanol), EC 1.1.1.71, 1.1.1.1
   Ethanol + Nicotinamide adenine dinucleotide ⇌ Acetaldehyde + H+ + Nicotinamide adenine dinucleotide - reduced  (cytosol)
   Genes: adhE

4. Acetaldehyde dehydrogenase (acetylating), EC 1.2.1.10
   Acetaldehyde + Coenzyme A + Nicotinamide adenine dinucleotide ⇌ Acetyl-CoA + H+ + Nicotinamide adenine dinucleotide - reduced  (cytosol)
   Genes: adhE

5. Pyruvate synthase
   Coenzyme A + 2 Flavodoxin semi oxidized + Pyruvate ⇌ Acetyl-CoA + CO2 + 2 Flavodoxin reduced + H+  (cytosol)
   Genes: (fldA and ydbK) or (fldB and ydbK)

6. D-lactate dehydrogenase, EC 1.1.1.28
   D-Lactate + Nicotinamide adenine dinucleotide ⇌ H+ + Nicotinamide adenine dinucleotide - reduced + Pyruvate  (cytosol)
   Genes: dld or ldhA

7. Pyruvate formate lyase, EC 2.3.1.54
   Coenzyme A + Pyruvate → Acetyl-CoA + Formate  (cytosol)
   Genes: (pflA and pflB) or (pflA and tdcE) or (pflD and pflC) or ((pflA and pflB) and yfiD)

8. Pyruvate flavodoxin oxidoreductase, EC 1.2.7.-, 1.2.7.1
   Coenzyme A + Flavodoxin (oxidized) - obsolete + H+ + Pyruvate → Acetyl-CoA + CO2 + Flavodoxin (reduced) - obsolete  (cytosol)
   Genes: (fldA and ydbK) or (fldB and ydbK)

9. Oxaloacetate decarboxylase, EC 4.1.1.3, 1.1.1.38, 1.1.1.40
   H+ + Oxaloacetate → CO2 + Pyruvate  (cytosol)
   Genes: eda

Genes: tdcD, ackA, purT, adhE, dld, ldhA, eda, fldA, ydbK, fldB, pflA, pflB, tdcE, pflD, pflC, yfiD, pta, eutI

Subsystem: Pyruvate Metabolism